# CCDC127
Organism: Homo sapiens
Identifier: Q96BQ5
Protein name: Coiled-coil domain-containing protein 127

Regulation collected from pathway and interaction resources:
- Binding partners, no direction known: RNF11 [HPRD, SPIKE; PMID 15231748]

Intercellular roles and location: intracellular, transmembrane